hsa-miR-23c
Homo sapiens, miRTarBase

Content: experimentally tested microRNA to target interactions; genes are those of the organism named

Repressed targets with strong evidence (2):
- ELAVL1 (ELAV like RNA binding protein 1): Luciferase reporter assay, qRT-PCR, Western blot; PMID 27964927
- MALAT1 (metastasis associated lung adenocarcinoma transcript 1): Luciferase reporter assay, qRT-PCR, Western blot; PMID 27964927

Weak evidence from HITS-CLIP, PMID 19536157 (4):
BSDC1, CENPM, FAM91A1, PALS2

Weak evidence from HITS-CLIP, PMID 21572407 (1):
- DYNC2LI1 (dynein cytoplasmic 2 light intermediate chain 1)

Weak evidence from HITS-CLIP, PMID 23313552 (11):
ADAM17, MMGT1, PTGFRN, PTPDC1, RNF38, RNMT, TOPBP1, USP5, ZNF253, ZNF267, ZNF682

Weak evidence from HITS-CLIP, PMID 23824327 (21):
FBN2, TBL2, CELF1, EN2, THUMPD3, PLAG1, CRLS1, RPSA2, TLR6, HAPLN1, ZNF550, SNTG1, ZNF319, S100A7A, BTLA, SOD2, NDUFV3, SLC35G3, FNIP1, TNFAIP8, FOXR2

Weak evidence from HITS-CLIP, PMID 28735896 (1):
P2RY11

Weak evidence from PAR-CLIP, PMID 20371350 (12):
- ADD3 (adducin 3)
- ARL6IP1 (ARL6 interacting reticulophagy regulator 1)
- LMAN2 (lectin, mannose binding 2)
- LMNB1 (lamin B1)
- PTPN14 (protein tyrosine phosphatase non-receptor type 14)
- QSER1 (glutamine and serine rich 1)
- RPP14 (ribonuclease P/MRP subunit p14)
- SEMA6D (semaphorin 6D)
- SWAP70 (switching B cell complex subunit SWAP70)
- TPM3 (tropomyosin 3)
- WEE1 (WEE1 G2 checkpoint kinase)
- ZNF117 (zinc finger protein 117)

Weak evidence from PAR-CLIP, PMID 21572407 (12):
C2orf69, ZCCHC2, BRWD1, RPL7L1, TRIM59, ZNF273, ZIK1, FUT4, TSNAX, TNFAIP3, SESN2, FAM222B

Weak evidence from PAR-CLIP, PMID 22012620 (19):
ACSS3, ADAM28, CEP57L1, DNAJC21, ERBIN, ETNK1, JMJD1C, KIAA1210, MAP1B, MC2R, MTAP, NLGN4X, NOL11, PIGM, PPIC, RNF111, STAMBPL1, TOR1AIP1, ZNF138

Weak evidence from PAR-CLIP, PMID 22100165 (1):
- ZNF704 (zinc finger protein 704)

Weak evidence from PAR-CLIP, PMID 23446348 (12):
- ZNF208 (zinc finger protein 208)
- VAV3 (vav guanine nucleotide exchange factor 3)
- ZNF701 (zinc finger protein 701)
- DOCK4 (dedicator of cytokinesis 4)
- HS2ST1 (heparan sulfate 2-O-sulfotransferase 1)
- PNRC2 (proline rich nuclear receptor coactivator 2)
- VCAM1 (vascular cell adhesion molecule 1)
- ZNF257 (zinc finger protein 257)
- DSTN (destrin, actin depolymerizing factor)
- SSR1 (signal sequence receptor subunit 1)
- ZNF578 (zinc finger protein 578)
- ZNF268 (zinc finger protein 268)

Weak evidence from PAR-CLIP, PMID 23592263 (21):
- ATXN7L3B (ataxin 7 like 3B)
- C8orf58 (chromosome 8 open reading frame 58)
- CNN2 (calponin 2)
- HMGB2 (high mobility group box 2)
- HMGCS1 (3-hydroxy-3-methylglutaryl-CoA synthase 1)
- KLF10 (KLF transcription factor 10)
- MCFD2 (multiple coagulation factor deficiency 2, ER cargo receptor complex subunit)
- MGAT5 (alpha-1,6-mannosylglycoprotein 6-beta-N-acetylglucosaminyltransferase)
- NACC1 (nucleus accumbens associated 1)
- NUFIP2 (nuclear FMR1 interacting protein 2)
- PDIA6 (protein disulfide isomerase family A member 6)
- SDHD (succinate dehydrogenase complex subunit D)
- SERINC3 (serine incorporator 3)
- SPTY2D1 (SPT2 chromatin protein domain containing 1)
- STARD7 (StAR related lipid transfer domain containing 7)
- STS (steroid sulfatase)
- TMED7 (transmembrane p24 trafficking protein 7)
- TMEM170A (transmembrane protein 170A)
- TNPO1 (transportin 1)
- ZNF275 (zinc finger protein 275)
- ZNF426 (zinc finger protein 426)

Weak evidence from PAR-CLIP, PMID 24398324 (9):
- POM121C (POM121 transmembrane nucleoporin C)
- CNOT6 (CCR4-NOT transcription complex subunit 6)
- ZNF669 (zinc finger protein 669)
- UQCRFS1 (ubiquinol-cytochrome c reductase, Rieske iron-sulfur polypeptide 1)
- ZNF485 (zinc finger protein 485)
- TNRC6A (trinucleotide repeat containing adaptor 6A)
- RPRD2 (regulation of nuclear pre-mRNA domain containing 2)
- DCP2 (decapping mRNA 2)
- ZNF281 (zinc finger protein 281)

Weak evidence from PAR-CLIP, PMID 26701625 (2):
GNAI3, GRK2

Weak evidence from PAR-CLIP, PMID 27292025 (4):
DYNLL2, FSD1L, GTF3C4, TXNIP
